MNXR162263: Phospholipase D (18:0/18:2(9Z,12Z)) (phosphatidylethanolamine)

Reaction: 1-octadecanoyl-2-9,12-octadecadienoyl-sn-glycerol-3-phosphate (MNXM1093547) + ethanolamine (MNXM218) = Phosphatidylethanolamine(18:0/18:2(9Z,12Z)) (MNXM1093869) + H2O (WATER)
Not balanced or not checked.
Compounds:
- 1-octadecanoyl-2-9,12-octadecadienoyl-sn-glycerol-3-phosphate (MNXM1093547; biggM:pa180182n6)
- ethanolamine (MNXM218; chebi:57603), C2H8NO, charge 1, SMILES [NH3+]CCO
- Phosphatidylethanolamine(18:0/18:2(9Z,12Z)) (MNXM1093869; biggM:pe180182n6)
- H2O (WATER; mnx:WATER), H2O, charge 0, SMILES [H]O[H]

The same reaction in each source database:
- BiGG PLDPE_STC_LNA_c (Phospholipase D (18:0/18:2(9Z,12Z)) (phosphatidylethanolamine)): Ethanolamine + H+ + 1-octadecanoyl-2-9,12-octadecadienoyl-sn-glycerol-3-phosphate = H2O H2O + Phosphatidylethanolamine(18:0/18:2(9Z,12Z))
